# Cyanidin-3-(p-coumaroyl)-rutinoside-5-glucoside
KEGG compound C16292

Properties:
Formula: C42H47O22
Exact mass: 903.2559
Mol weight: 903.81

Reactions:
Cyanidin 3-O-rutinoside <=> Cyanidin-3-(p-coumaroyl)-rutinoside-5-glucoside (R07900)
Cyanidin-3-(p-coumaroyl)-rutinoside-5-glucoside <=> Peonidin-3-(p-coumaroyl)-rutinoside-5-glucoside (R07901, EC 2.1.1.-)

Pathways:
Anthocyanin biosynthesis (map00942)

Classification:
Lipids > PK  Polyketides > PK12 Flavonoids > PK1201 Anthocyanidins
Phytochemical compounds > Flavonoids > Flavonoids > Anthocyanidins and anthocyanins
Glycosides > O-glycosides > Anthocyanin glycosides > Glycosylated cyanidin

Cross-references:
PubChem: 47205600
ChEBI: 80428
LIPIDMAPS: LMPK12010188
J-GLOBAL: J2.799.413J
